Proposed pathway in ΔhlmI/ΔORF15 mutant strain to generate (A) mono- and bis-methylated intermediates (including 3, 5, and 10) that have been characterized by MS and/or NMR, and (B) heterodimeric compound 6
PMC3573328
